C5a-C5a:C2b+*-*+S2a:C2b+O5a-C2b+O5a
KEGG reaction class RC02969 (atom-type changes at the reaction centre, the different atoms and the matched atoms)

Substrate-product pairs
* p-Coumaroyl-CoA / 1-(4-Hydroxyphenyl)-1-decene-3,5-dione
* Feruloyl-CoA / 1-Dehydro-[6]-gingerdione

Reactions
* p-Coumaroyl-CoA + Malonyl-CoA + Hexanoyl-CoA + H2O <=> 1-(4-Hydroxyphenyl)-1-decene-3,5-dione + 3 CoA + 2 CO2 (R08796)
* Feruloyl-CoA + Malonyl-CoA + Hexanoyl-CoA + H2O <=> 1-Dehydro-[6]-gingerdione + 3 CoA + 2 CO2 (R08797)

Pathways
* Stilbenoid, diarylheptanoid and gingerol biosynthesis (rn00945)
* Biosynthesis of secondary metabolites (rn01110)
